HEXB
Organism: Homo sapiens

Complexes listed under this subunit:
HT_DM_Cluster455: HEXA, HEXB, PRSS12, PRSS8, PRSS53, PRSS36, TMPRSS9, PRSS27, PRSS22 [Compleat; PMID 22036573]
HEXB homodimer complex: HEXB x2 [CORUM, ComplexPortal, PDB; PMID 12706724, 6458607, 14755292, 12662933; PDB:5bro, PDB:1nou, PDB:1now, PDB:1o7a, PDB:3lmy, PDB:1np0]
HEXA-HEXB complex: HEXA x4, HEXB x4 [CORUM, ComplexPortal, KEGG-MEDICUS, PDB, hu.MAP2, hu.MAP3; PMID 16698036, 6458607, 25645918, 14755292, 11707436; PDB:2gjx, PDB:2gk1]